# BH0651 - Bacillales

Organism: Bacillales
Source: RegPrecise 3
Regulator type: Transcription factor
Genomes: Bacillus clausii KSM-K16 (5 genes); Bacillus cereus ATCC 14579 (6 genes); Bacillus halodurans C-125 (3 genes); Bacillus licheniformis DSM 13 (6 genes); Bacillus pumilus SAFR-032 (3 genes); Paenibacillus sp. JDR-2 (3 genes)
Most common sites: TGTATATGATGGGCATATAGTATATATACATTATATGAA, CGTTATTTTTGTATATATATGATATATACAATATGAACA, TGTATATATATGATATATACAATATGAACAAAATATACA, TGTATATACTGTATATATAAGGTATATACAGTATATACA, TGTATATAATGTATATATAGTATATATACATTATATAAA, TGTTATAACTGTTTATATTGTATATATACAGTTATAACG

Regulated gene orthologs, most conserved first:
- BH0651 (Transcriptional regulator, GntR family): 6 of 6 genomes (ABC0260, BC4222, BH0651, BLi02114, BPUM_0174, Pjdr2_3952)
- BH0652 (ABC-type multidrug transport system, ATPase component): 6 of 6 genomes (ABC0261, BC4221, BH0652, BLi02113, BPUM_0175, Pjdr2_3954)
- BH0653 (ABC-type multidrug transport system, permease component): 6 of 6 genomes (ABC0262, BC4220, BH0653, BLi02112, BPUM_0176, Pjdr2_3953)

Biological process: Multidrug resistance; Multidrug efflux
Regulator family: GntR/Others
